One subsystem of OptFlux repository model iCyh755, a genome-scale metabolic model of an organism that the file does not name: 1 reaction and 2 genes.
The model file names no subsystems; reactions are grouped by the subsystem or pathway that their identifiers have in BiGG, VMH, KEGG or MetaCyc, so a group may be only a fragment of its pathway.

- NH3 + 2 ATP + H2CO3 -> H+ + 2 ADP + Phosphate + Carbamoylphosphate in the cytosol. carbamoyl-phosphate synthase (EC 6.3.5.5), encoded by Cyan8802_0645 and Cyan8802_0390.

Subsystem: UREA CYCLE